A compound

## Properties
* Formula: C55H68MgN4O6
* Exact mass: 904.4989
* Mol weight: 905.45

## Reactions
* Bacteriochlorophyll a + 3 NADP+ <=> this compound + 3 NADPH + 3 H+ (R11226, EC 1.3.1.111)
* Geranylgeranyl diphosphate + Bacteriochlorophyllide a <=> this compound + Diphosphate (R11514, EC 2.5.1.133)

## Pathways
* Porphyrin metabolism (map00860)
* Biosynthesis of secondary metabolites (map01110)

The compound described above: Geranylgeranyl bacteriochlorophyllide a
KEGG compound C21217

## Cross-references
* PubChem: 315431332
